GTF2E2: innate immunity interactions
Curated in InnateDB. Organism: Homo sapiens.

APP interacts with GTF2E2 (physical association). protein array, PMID 21832049
GTF2E2 interacts with MCC (physical association). coimmunoprecipitation, epithelial cell, embryonic kidney cell line, PMID 21988832; affinity chromatography technology, PMID 21988832